References for The Herpes Simplex Virus Membrane Fusion Complex (HSV-MFC) Family (TC 1.G.10)
============================================================

Apellaniz B., Huarte N., Largo E. and Nieva JL. (2014). The three lives of viral fusion peptides. Chem Phys Lipids. 181:40-55.
Backovic, M. and T.S. Jardetzky. (2011). Class III viral membrane fusion proteins. Adv Exp Med Biol 714: 91-101.
Browne, H.M. (2009). The role of glycoprotein H in herpesvirus membrane fusion. Protein Pept Lett 16: 760-765.
Feng, D. and R. Jia. (2016). [Molecular Mechanism of Glycoprotein-induced Cell-Cell Fusion of Herpesviruses]. Bing Du Xue Bao 32: 101-107.
Reske, A., G. Pollara, C. Krummenacher, B.M. Chain, and D.R. Katz. (2007). Understanding HSV-1 entry glycoproteins. Rev Med Virol 17: 205-215.